Pathway: acetoin degradation
Organism: Staphylococcus aureus (strain MRSA252)

Class: Ketone degradation

Member: NAD-independent protein lysine deacetylase, gene acuC (SAR1813), UniProt Q6GFX3, EC 3.5.1.-
  N(6)-acetyl-L-lysyl-[protein] + H2O = L-lysyl-[protein] + acetate [RHEA:58108]
  Function: NAD-independent deacetylase that removes acetylation from the Lys residue of inactivated acetyl-CoA synthetase AcsA and restore its activity (By similarity). Deacetylation of AcsA is probably conducted in conjunction with the NAD-dependent protein deacetylase SrtN to fully restore its activity and release free acetate (By similarity). Plays a role in growth with acetoin or butanediol carbon source (By similarity). Required for efficient growth under low-acetate conditions (By similarity).
